Reaction catalysed:
- (S)-4-amino-5-oxopentanoate = 5-aminolevulinate
Rhea reactions: (S)-4-amino-5-oxopentanoate = 5-aminolevulinate (RHEA:14265)
Cofactors recorded on its proteins: pyridoxal 5'-phosphate (674)
Pathways recorded on its proteins:
- Porphyrin-containing compound metabolism; protoporphyrin-IX biosynthesis; 5-aminolevulinate from L-glutamyl-tRNA(Glu) (674)
- Porphyrin-containing compound metabolism; chlorophyll biosynthesis (63)

Swiss-Prot proteins (674 in 615 organisms):
- Acaryochloris marina (strain MBIC 11017): hemL (B0CC57)
- Acetivibrio thermocellus (strain ATCC 27405 / DSM 1237 / JCM 9322 / NBRC 103400 / NCIMB 10682 / NRRL B-4536 / VPI 7372) (Clostridium thermocellum): hemL (A3DIF3)
- Acidithiobacillus ferrooxidans (strain ATCC 23270 / DSM 14882 / CIP 104768 / NCIMB 8455) (Ferrobacillus ferrooxidans (strain ATCC 23270)): hemL (B7JBI1)
- Acidithiobacillus ferrooxidans (strain ATCC 53993 / BNL-5-31) (Leptospirillum ferrooxidans (ATCC 53993)): hemL (B5ERN9)
- Acidobacterium capsulatum (strain ATCC 51196 / DSM 11244 / BCRC 80197 / JCM 7670 / NBRC 15755 / NCIMB 13165 / 161): hemL (C1F911)
- Acidothermus cellulolyticus (strain ATCC 43068 / DSM 8971 / 11B): hemL (A0LRE5)
- Acidovorax ebreus (strain TPSY) (Diaphorobacter sp. (strain TPSY)): hemL (B9MF68)
- Acidovorax sp. (strain JS42): hemL (A1WBR8)
- Acinetobacter baumannii (strain AB0057): hemL (B7I4N4)
- Acinetobacter baumannii (strain AB307-0294): hemL (B7GYZ5)
- Acinetobacter baumannii (strain ACICU): hemL (B2HW19)
- Acinetobacter baumannii (strain ATCC 17978 / DSM 105126 / CIP 53.77 / LMG 1025 / NCDC KC755 / 5377): hemL (A3M7I8)
- Acinetobacter baumannii (strain AYE): hemL (B0VCN6)
- Acinetobacter baumannii (strain SDF): hemL (B0VU92)
- Acinetobacter baylyi (strain ATCC 33305 / BD413 / ADP1): hemL (Q6FCY1)
- Actinobacillus pleuropneumoniae serotype 3 (strain JL03): hemL (B0BRF0)
- Actinobacillus pleuropneumoniae serotype 5b (strain L20): hemL (A3N2K3)
- Actinobacillus pleuropneumoniae serotype 7 (strain AP76): hemL (B3GYN8)
- Actinobacillus succinogenes (strain ATCC 55618 / DSM 22257 / CCUG 43843 / 130Z): hemL (A6VQ66)
- Aeromonas hydrophila subsp. hydrophila (strain ATCC 7966 / DSM 30187 / BCRC 13018 / CCUG 14551 / JCM 1027 / KCTC 2358 / NCIMB 9240 / NCTC 8049): hemL (A0KNY9)
- Aeromonas salmonicida (strain A449): hemL (A4SJ79)
- Aeropyrum pernix (strain ATCC 700893 / DSM 11879 / JCM 9820 / NBRC 100138 / K1): hemL (Q9Y9I9)
- Akkermansia muciniphila (strain ATCC BAA-835 / DSM 22959 / JCM 33894 / BCRC 81048 / CCUG 64013 / CIP 107961 / Muc): hemL (B2UNE3)
- Albidiferax ferrireducens (strain ATCC BAA-621 / DSM 15236 / T118) (Rhodoferax ferrireducens): hemL (Q21YQ0)
- Alcanivorax borkumensis (strain ATCC 700651 / DSM 11573 / NCIMB 13689 / SK2): hemL (Q0VSP6)
- Aliarcobacter butzleri (strain RM4018) (Arcobacter butzleri): hemL (A8ETJ2)
- Aliivibrio fischeri (strain ATCC 700601 / ES114) (Vibrio fischeri): hemL (Q5E2W6)
- Aliivibrio fischeri (strain MJ11) (Vibrio fischeri): hemL (B5FAL8)
- Aliivibrio salmonicida (strain LFI1238) (Vibrio salmonicida (strain LFI1238)): hemL (B6EL04)
- Alkalilimnicola ehrlichii (strain ATCC BAA-1101 / DSM 17681 / MLHE-1): hemL (Q0AAH7)
- Alkaliphilus metalliredigens (strain QYMF): hemL (A6TJD8)
- Alkaliphilus oremlandii (strain OhILAs) (Clostridium oremlandii (strain OhILAs)): hemL (A8MGY8)
- Alteromonas mediterranea (strain DSM 17117 / CIP 110805 / LMG 28347 / Deep ecotype): hemL (B4S0D0)
- Anaeromyxobacter dehalogenans (strain 2CP-C): hemL (Q2IHP8)
- Anaeromyxobacter dehalogenans (strain ATCC BAA-258 / DSM 21875 / 2CP-1): hemL (B8JCU6)
- Anaeromyxobacter sp. (strain Fw109-5): hemL (A7HIX3)
- Anaeromyxobacter sp. (strain K): hemL (B4UKE6)
- Anoxybacillus flavithermus (strain DSM 21510 / WK1): hemL1 (B7GIK0), hemL2 (B7GH35)
- Aquifex aeolicus (strain VF5): hemL (O66998)
- Arabidopsis thaliana (Mouse-ear cress): GSA1 (P42799), GSA2 (Q42522)
- Archaeoglobus fulgidus (strain ATCC 49558 / DSM 4304 / JCM 9628 / NBRC 100126 / VC-16): hemL (O29027)
- Aromatoleum aromaticum (strain DSM 19018 / LMG 30748 / EbN1) (Azoarcus sp. (strain EbN1)): hemL (Q5P6J6)
- Arthrobacter sp. (strain FB24): hemL (A0JYM2)
- Azoarcus olearius: hemL (A1KB59)
- Azotobacter vinelandii (strain DJ / ATCC BAA-1303): hemL (C1DMY5)
- Bacillus anthracis: hemL1 (Q81YV0), hemL2 (Q81LD0)
- Bacillus anthracis (strain A0248): hemL1 (C3PCZ3), hemL2 (C3P9E6)
- Bacillus anthracis (strain CDC 684 / NRRL 3495): hemL1 (C3LHA0), hemL2 (C3L6Z2)
- Bacillus cereus (strain 03BB102): hemL1 (C1EWG6), hemL2 (C1ETQ7)
- Bacillus cereus (strain AH187): hemL1 (B7HU66), hemL2 (B7HQM1)
- Bacillus cereus (strain AH820): hemL1 (B7JNG6), hemL2 (B7JQ54)
- Bacillus cereus (strain ATCC 10987 / NRS 248): hemL1 (Q73DX4), hemL2 (Q72ZW5)
- Bacillus cereus (strain ATCC 14579 / DSM 31 / CCUG 7414 / JCM 2152 / NBRC 15305 / NCIMB 9373 / NCTC 2599 / NRRL B-3711): hemL1 (Q81I85), hemL2 (Q817R3)
- Bacillus cereus (strain B4264): hemL1 (B7H9S6), hemL2 (B7HE93)
- Bacillus cereus (strain G9842): hemL1 (B7IIX2), hemL2 (B7IW22)
- Bacillus cereus (strain Q1): hemL1 (B9J3N2), hemL2 (B9IZ36)
- Bacillus cereus (strain ZK / E33L): hemL1 (Q63GB4), hemL2 (Q633Y3)
- Bacillus cytotoxicus (strain DSM 22905 / CIP 110041 / 391-98 / NVH 391-98): hemL1 (A7GL00), hemL2 (A7GTE2)
- Bacillus licheniformis (strain ATCC 14580 / DSM 13 / JCM 2505 / CCUG 7422 / NBRC 12200 / NCIMB 9375 / NCTC 10341 / NRRL NRS-1264 / Gibson 46): hemL1 (Q65M82), hemL2 (Q65GK4)
- Bacillus mycoides (strain KBAB4) (Bacillus weihenstephanensis): hemL1 (A9VSS7), hemL2 (A9VIT5)
- Bacillus pumilus (strain SAFR-032): hemL1 (A8FB92), hemL2 (A8FFU9)
- Bacillus subtilis (strain 168): gsaB (P71084), hemL (P30949)
- Bacillus thuringiensis (strain Al Hakam): hemL1 (A0R9G6), hemL2 (A0RJ78)
- Bacillus thuringiensis subsp. konkukian (strain 97-27): hemL1 (Q6HNS8), hemL2 (Q6HD65)
- Bacillus velezensis (strain DSM 23117 / BGSC 10A6 / LMG 26770 / FZB42) (Bacillus amyloliquefaciens subsp. plantarum): hemL1 (A7Z2N8), hemL2 (A7Z7A2)
- Bdellovibrio bacteriovorus (strain ATCC 15356 / DSM 50701 / NCIMB 9529 / HD100): hemL (Q6MHT9)
- Bordetella avium (strain 197N): hemL (Q2KUS4)
- Bordetella bronchiseptica (strain ATCC BAA-588 / NCTC 13252 / RB50) (Alcaligenes bronchisepticus): hemL (Q7WF71)
- Bordetella parapertussis (strain 12822 / ATCC BAA-587 / NCTC 13253): hemL (Q7W3U1)
- Bordetella pertussis (strain Tohama I / ATCC BAA-589 / NCTC 13251): hemL (Q7W050)
- Bordetella petrii (strain ATCC BAA-461 / DSM 12804 / CCUG 43448 / CIP 107267 / Se-1111R): hemL (A9I1R3)
- Brassica napus (Rape): GSA (Q85WB7)
- Brevibacillus brevis (strain 47 / JCM 6285 / NBRC 100599): hemL1 (C0Z671), hemL2 (C0ZAH4)
- Burkholderia ambifaria (strain ATCC BAA-244 / DSM 16087 / CCUG 44356 / LMG 19182 / AMMD) (Burkholderia cepacia (strain AMMD)): hemL (Q0BHJ2)
- Burkholderia ambifaria (strain MC40-6): hemL (B1YUJ7)
- Burkholderia cenocepacia (strain ATCC BAA-245 / DSM 16553 / LMG 16656 / NCTC 13227 / J2315 / CF5610) (Burkholderia cepacia (strain J2315)): hemL (B4EBT3)
- Burkholderia cenocepacia (strain HI2424): hemL (A0K5D7)
- Burkholderia lata (strain ATCC 17760 / DSM 23089 / LMG 22485 / NCIMB 9086 / R18194 / 383): hemL (Q39IQ4)
- Burkholderia mallei (strain ATCC 23344): hemL (Q62HV8)
- Burkholderia mallei (strain NCTC 10229): hemL (A2S9D9)
- Burkholderia mallei (strain NCTC 10247): hemL (A3MMQ8)
- Burkholderia mallei (strain SAVP1): hemL (A1V1L0)
- Burkholderia multivorans (strain ATCC 17616 / 249): hemL (A9AEU0)
- Burkholderia orbicola (strain AU 1054): hemL (Q1BYB1)
- Burkholderia orbicola (strain MC0-3): hemL (B1JX81)
- Burkholderia pseudomallei (strain 1106a): hemL (A3NY82)
- Burkholderia pseudomallei (strain 1710b): hemL (Q3JPN1)
- Burkholderia pseudomallei (strain 668): hemL (A3NCF3)
- Burkholderia pseudomallei (strain K96243): hemL (Q63RP8)
- Burkholderia thailandensis (strain ATCC 700388 / DSM 13276 / CCUG 48851 / CIP 106301 / E264): hemL (Q2SYB2)
- Burkholderia vietnamiensis (strain G4 / LMG 22486) (Burkholderia cepacia (strain R1808)): hemL (A4JC86)
- Caldicellulosiruptor bescii (strain ATCC BAA-1888 / DSM 6725 / KCTC 15123 / Z-1320) (Anaerocellum thermophilum): hemL (B9MRJ7)
- Caldicellulosiruptor saccharolyticus (strain ATCC 43494 / DSM 8903 / Tp8T 6331): hemL (A4XK09)
- Caldivirga maquilingensis (strain ATCC 700844 / DSM 13496 / JCM 10307 / IC-167): hemL (A8M919)
- Campylobacter concisus (strain 13826): hemL (A7ZCH5)
- Campylobacter curvus (strain 525.92): hemL (A7GXK4)
- Campylobacter fetus subsp. fetus (strain 82-40): hemL (A0RQ51)
- Campylobacter hominis (strain ATCC BAA-381 / DSM 21671 / CCUG 45161 / LMG 19568 / NCTC 13146 / CH001A): hemL (A7I252)
- Campylobacter jejuni (strain RM1221): hemL (Q5HUU3)
- Campylobacter jejuni subsp. doylei (strain ATCC BAA-1458 / RM4099 / 269.97): hemL (A7H3N1)
- Campylobacter jejuni subsp. jejuni serotype O:2 (strain ATCC 700819 / NCTC 11168): hemL (Q9PP70)
- Campylobacter jejuni subsp. jejuni serotype O:23/36 (strain 81-176): hemL (A1VZJ6)
- Campylobacter jejuni subsp. jejuni serotype O:6 (strain 81116 / NCTC 11828): hemL (A8FLR2)
- Campylobacter lari (strain RM2100 / D67 / ATCC BAA-1060): hemL (B9KFS8)
- Carboxydothermus hydrogenoformans (strain ATCC BAA-161 / DSM 6008 / Z-2901): hemL (Q3ACS9)
- Cellvibrio japonicus (strain Ueda107) (Pseudomonas fluorescens subsp. cellulosa): hemL (B3PL68)
- Cenarchaeum symbiosum (strain A): hemL1 (A0RXB3), hemL2 (O74038)
- Chlamydia abortus (strain DSM 27085 / S26/3) (Chlamydophila abortus): hemL (Q5L5P0)
- Chlamydia caviae (strain ATCC VR-813 / DSM 19441 / 03DC25 / GPIC) (Chlamydophila caviae): hemL (Q822Q0)
- Chlamydia felis (strain Fe/C-56) (Chlamydophila felis): hemL (Q254Z2)
- Chlamydia muridarum (strain MoPn / Nigg): hemL (Q9PKI3)
- Chlamydia pneumoniae (Chlamydophila pneumoniae): hemL (Q9JRW9)
- Chlamydia trachomatis serovar A (strain ATCC VR-571B / DSM 19440 / HAR-13): hemL (Q3KMF2)
- Chlamydia trachomatis serovar D (strain ATCC VR-885 / DSM 19411 / UW-3/Cx): hemL (O84212)
- Chlamydia trachomatis serovar L2 (strain ATCC VR-902B / DSM 19102 / 434/Bu): hemL (B0B9W0)
- Chlamydia trachomatis serovar L2b (strain UCH-1/proctitis): hemL (B0BBJ0)
- Chlamydomonas reinhardtii (Chlamydomonas smithii): GSA (Q39566)
- Chlorobaculum parvum (strain DSM 263 / NCIMB 8327) (Chlorobium vibrioforme subsp. thiosulfatophilum): hemL (B3QRD2)
- Chlorobaculum tepidum (strain ATCC 49652 / DSM 12025 / NBRC 103806 / TLS) (Chlorobium tepidum): hemL (Q8KAQ7)
- Chlorobium chlorochromatii (strain CaD3): hemL (Q3AP59)
- Chlorobium limicola (strain DSM 245 / NBRC 103803 / 6330): hemL (B3EI07)
- Chlorobium luteolum (strain DSM 273 / BCRC 81028 / 2530) (Pelodictyon luteolum): hemL (Q3B1A1)
- Chlorobium phaeobacteroides (strain BS1): hemL (B3EKJ7)
- Chlorobium phaeobacteroides (strain DSM 266 / SMG 266 / 2430): hemL (A1BJG8)
- Chlorobium phaeovibrioides (strain DSM 265 / 1930) (Prosthecochloris vibrioformis (strain DSM 265)): hemL (A4SGT2)
- Chloroflexus aggregans (strain MD-66 / DSM 9485): hemL (B8G822)
- Chloroflexus aurantiacus (strain ATCC 29364 / DSM 637 / Y-400-fl): hemL (B9LKS0)
- Chloroflexus aurantiacus (strain ATCC 29366 / DSM 635 / J-10-fl): hemL (A9WIS7)
- Chloroherpeton thalassium (strain ATCC 35110 / GB-78): hemL (B3QSA6)
- Christiangramia forsetii (strain DSM 17595 / CGMCC 1.15422 / KT0803) (Gramella forsetii): hemL (A0LXY3)
- Chromobacterium violaceum (strain ATCC 12472 / DSM 30191 / JCM 1249 / CCUG 213 / NBRC 12614 / NCIMB 9131 / NCTC 9757 / MK): hemL (Q7P1Z5)
- Chromohalobacter israelensis (strain ATCC BAA-138 / DSM 3043 / CIP 106854 / NCIMB 13768 / 1H11) (Chromohalobacter salexigens): hemL (Q1QSB0)
- Citrifermentans bemidjiense (strain ATCC BAA-1014 / DSM 16622 / JCM 12645 / Bem) (Geobacter bemidjiensis): hemL (B5EFG4)
- Citrobacter koseri (strain ATCC BAA-895 / CDC 4225-83 / SGSC4696): hemL (A8ALD5)
- Clavibacter michiganensis subsp. michiganensis (strain NCPPB 382): hemL (A5CNI7)
- Clavibacter sepedonicus (Clavibacter michiganensis subsp. sepedonicus): hemL (B0RBL3)
- Clostridium acetobutylicum (strain ATCC 824 / DSM 792 / JCM 1419 / IAM 19013 / LMG 5710 / NBRC 13948 / NRRL B-527 / VKM B-1787 / 2291 / W): hemL (Q97MU2)
- Clostridium beijerinckii (strain ATCC 51743 / NCIMB 8052) (Clostridium acetobutylicum): hemL (A6LSY8)
- Clostridium botulinum (strain Alaska E43 / Type E3): hemL (B2UX41)
- Clostridium botulinum (strain Eklund 17B / Type B): hemL (B2TPD4)
- Clostridium kluyveri (strain ATCC 8527 / DSM 555 / NBRC 12016 / NCIMB 10680 / K1): hemL (A5N5Y1)
- Clostridium kluyveri (strain NBRC 12016): hemL (B9DZG0)
- Clostridium novyi (strain NT): hemL (A0Q2A8)
- Clostridium perfringens (strain 13 / Type A): hemL (P0C2D9)
- Clostridium perfringens (strain ATCC 13124 / DSM 756 / JCM 1290 / NCIMB 6125 / NCTC 8237 / Type A): hemL (Q0TQG7)
- Clostridium perfringens (strain SM101 / Type A): hemL (Q0ST19)
- Clostridium tetani (strain Massachusetts / E88): hemL (Q897K4)
- Colwellia psychrerythraea (strain 34H / ATCC BAA-681) (Vibrio psychroerythus): hemL (Q47V96)
- Corynebacterium aurimucosum (strain ATCC 700975 / DSM 44827 / CIP 107346 / CN-1) (Corynebacterium nigricans): hemL (C3PKI4)
- Corynebacterium diphtheriae (strain ATCC 700971 / NCTC 13129 / Biotype gravis): hemL (Q6NJJ2)
- Corynebacterium efficiens (strain DSM 44549 / YS-314 / AJ 12310 / JCM 11189 / NBRC 100395): hemL (Q8FSD4)
- Corynebacterium glutamicum (strain ATCC 13032 / DSM 20300 / JCM 1318 / BCRC 11384 / CCUG 27702 / LMG 3730 / NBRC 12168 / NCIMB 10025 / NRRL B-2784 / 534): hemL (Q8NT73)
- Corynebacterium glutamicum (strain R): hemL (A4QB78)
- Corynebacterium jeikeium (strain K411): hemL (Q4JSY1)
- Corynebacterium urealyticum (strain ATCC 43042 / DSM 7109): hemL (B1VEK3)
- Coxiella burnetii (strain CbuG_Q212) (Coxiella burnetii (strain Q212)): hemL (B6J3H2)
- Coxiella burnetii (strain CbuK_Q154) (Coxiella burnetii (strain Q154)): hemL (B6J495)
- Coxiella burnetii (strain Dugway 5J108-111): hemL (A9KBA0)
- Coxiella burnetii (strain RSA 331 / Henzerling II): hemL (A9NAX3)
- Coxiella burnetii (strain RSA 493 / Nine Mile phase I): hemL (Q83AK3)
- Crocosphaera subtropica (strain ATCC 51142 / BH68) (Cyanothece sp. (strain ATCC 51142)): hemL (B1X023)
- Cronobacter sakazakii (strain ATCC BAA-894) (Enterobacter sakazakii): hemL (A7MGR5)
- Cupriavidus metallidurans (strain ATCC 43123 / DSM 2839 / NBRC 102507 / CH34) (Ralstonia metallidurans): hemL (Q1LQM3)
- Cupriavidus necator (strain ATCC 17699 / DSM 428 / KCTC 22496 / NCIMB 10442 / H16 / Stanier 337) (Ralstonia eutropha): hemL (Q0KDN9)
- Cupriavidus pinatubonensis (strain JMP 134 / LMG 1197) (Cupriavidus necator (strain JMP 134)): hemL (Q46XZ7)
- Cupriavidus taiwanensis (strain DSM 17343 / BCRC 17206 / CCUG 44338 / CIP 107171 / LMG 19424 / R1) (Ralstonia taiwanensis (strain LMG 19424)): hemL (B3R312)
- Cutibacterium acnes (strain DSM 16379 / KPA171202) (Propionibacterium acnes): hemL (Q6AB08)
- Cyanothece sp. (strain PCC 7425 / ATCC 29141): hemL (B8HYK1)
- Cytophaga hutchinsonii (strain ATCC 33406 / DSM 1761 / CIP 103989 / NBRC 15051 / NCIMB 9469 / D465): hemL (Q11WK1)
- Dechloromonas aromatica (strain RCB): hemL (Q478V1)
- Deinococcus deserti (strain DSM 17065 / CIP 109153 / LMG 22923 / VCD115): hemL (C1CWI8)
- Deinococcus geothermalis (strain DSM 11300 / CIP 105573 / AG-3a): hemL (Q1IWZ8)
- Deinococcus radiodurans (strain ATCC 13939 / DSM 20539 / JCM 16871 / CCUG 27074 / LMG 4051 / NBRC 15346 / NCIMB 9279 / VKM B-1422 / R1): hemL (Q9RWW0)
- Delftia acidovorans (strain DSM 14801 / SPH-1): hemL (A9BY74)
- Desulfatibacillum aliphaticivorans: hemL (B8FBA1)
- Desulfitobacterium hafniense (strain DSM 10664 / DCB-2): hemL (B8G2L6)
- Desulfitobacterium hafniense (strain Y51): hemL (Q24VD4)
- Desulforamulus reducens (strain ATCC BAA-1160 / DSM 100696 / MI-1) (Desulfotomaculum reducens): hemL (A4J6H0)
- Desulforapulum autotrophicum (strain ATCC 43914 / DSM 3382 / VKM B-1955 / HRM2) (Desulfobacterium autotrophicum): hemL (C0QCR9)
- Desulforudis audaxviator (strain MP104C): hemL (B1I4L1)
- Desulfosudis oleivorans (strain DSM 6200 / JCM 39069 / Hxd3) (Desulfococcus oleovorans): hemL (A8ZZU9)
- Desulfotalea psychrophila (strain LSv54 / DSM 12343): hemL (Q6AQ32)
- Desulfovibrio desulfuricans (strain ATCC 27774 / DSM 6949 / MB): hemL (B8J3A3)
- Dichelobacter nodosus (strain VCS1703A): hemL (A5EXX1)
- Ectopseudomonas mendocina (strain ymp) (Pseudomonas mendocina): hemL (A4XYV6)
- Edwardsiella ictaluri (strain 93-146): hemL (C5BAP9)
- Enterobacter sp. (strain 638): hemL (A4W6Q1)
- Erwinia tasmaniensis (strain DSM 17950 / CFBP 7177 / CIP 109463 / NCPPB 4357 / Et1/99): hemL (B2VE25)
- Escherichia coli (strain 55989 / EAEC): hemL (B7LGL6)
- Escherichia coli (strain ATCC 8739 / DSM 1576 / NBRC 3972 / NCIMB 8545 / WDCM 00012 / Crooks): hemL (B1IQI6)
- Escherichia coli (strain K12 / DH10B): hemL (B1XD24)
- Escherichia coli (strain K12 / MC4100 / BW2952): hemL (C4ZRP7)
- Escherichia coli (strain K12): hemL (P23893)
- Escherichia coli (strain SE11): hemL (B6HZD0)
- Escherichia coli (strain SMS-3-5 / SECEC): hemL (B1LGV7)
- Escherichia coli (strain UTI89 / UPEC): hemL (Q1RG34)
- Escherichia coli O127:H6 (strain E2348/69 / EPEC): hemL (B7UIK1)
- Escherichia coli O139:H28 (strain E24377A / ETEC): hemL (A7ZHP6)
- Escherichia coli O157:H7: hemL (Q8X4V5)
- Escherichia coli O157:H7 (strain EC4115 / EHEC): hemL (B5Z0D4)
- Escherichia coli O17:K52:H18 (strain UMN026 / ExPEC): hemL (B7N823)
- Escherichia coli O1:K1 / APEC: hemL (A1A7K0)
- Escherichia coli O45:K1 (strain S88 / ExPEC): hemL (B7MBD7)
- Escherichia coli O6:H1 (strain CFT073 / ATCC 700928 / UPEC): hemL (Q8FL16)
- Escherichia coli O6:K15:H31 (strain 536 / UPEC): hemL (Q0TLH7)
- Escherichia coli O7:K1 (strain IAI39 / ExPEC): hemL (B7NIB7)
- Escherichia coli O8 (strain IAI1): hemL (B7M195)
- Escherichia coli O81 (strain ED1a): hemL (B7MP16)
- Escherichia coli O9:H4 (strain HS): hemL (A7ZWA2)
- Escherichia fergusonii (strain ATCC 35469 / DSM 13698 / CCUG 18766 / IAM 14443 / JCM 21226 / LMG 7866 / NBRC 102419 / NCTC 12128 / CDC 0568-73): hemL (B7LWB5)
- Exiguobacterium artemiae (strain DSM 17290 / CCUG 55495 / CIP 109462 / JCM 13490 / 255-15) (Exiguobacterium sibiricum): hemL1 (B1YK58), hemL2 (B1YJU8)
- Exiguobacterium sp. (strain ATCC BAA-1283 / AT1b): hemL1 (C4L367), hemL2 (C4L4J9)
- Flavobacterium johnsoniae (strain ATCC 17061 / DSM 2064 / JCM 8514 / BCRC 14874 / CCUG 350202 / NBRC 14942 / NCIMB 11054 / UW101) (Cytophaga johnsonae): hemL (A5FIM3)
- Flavobacterium psychrophilum (strain ATCC 49511 / DSM 21280 / CIP 103535 / JIP02/86): hemL (A6GYW4)
- Francisella philomiragia subsp. philomiragia (strain ATCC 25017 / CCUG 19701 / FSC 153 / O#319-036): hemL (B0U0T6)
- Francisella tularensis subsp. holarctica (strain FTNF002-00 / FTA): hemL (A7NCX8)
- Francisella tularensis subsp. holarctica (strain LVS): hemL (Q2A2U8)
- Francisella tularensis subsp. holarctica (strain OSU18): hemL (Q0BLC7)
- Francisella tularensis subsp. mediasiatica (strain FSC147): hemL (B2SGG7)
- Francisella tularensis subsp. novicida (strain ATCC 15482 / CCUG 33449 / U112): hemL (A0Q628)
- Francisella tularensis subsp. tularensis (strain FSC 198): hemL (Q14HS1)
- Francisella tularensis subsp. tularensis (strain SCHU S4 / Schu 4): hemL (Q5NGB9)
- Francisella tularensis subsp. tularensis (strain WY96-3418): hemL (A4IXN8)
- Frankia alni (strain DSM 45986 / CECT 9034 / ACN14a): hemL (Q0RS03)
- Frankia casuarinae (strain DSM 45818 / CECT 9043 / HFP020203 / CcI3): hemL (Q2JFQ1)
- Fusobacterium nucleatum subsp. nucleatum (strain ATCC 25586 / DSM 15643 / BCRC 10681 / CIP 101130 / JCM 8532 / KCTC 2640 / LMG 13131 / VPI 4355): hemL (Q8RFY7)
- Gemmatimonas aurantiaca (strain DSM 14586 / JCM 11422 / NBRC 100505 / T-27): hemL (C1A7K7)
- Geobacillus kaustophilus (strain HTA426): hemL1 (Q5L2S4), hemL2 (Q5KWK9)
- Geobacillus thermodenitrificans (strain NG80-2): hemL1 (A4IKL1), hemL2 (A4IRG2)
- Geobacter metallireducens (strain ATCC 53774 / DSM 7210 / GS-15): hemL (Q39QA6)
- Geobacter sulfurreducens (strain ATCC 51573 / DSM 12127 / PCA): hemL (Q74GA9)
- Geotalea daltonii (strain DSM 22248 / JCM 15807 / FRC-32) (Geobacter daltonii): hemL (B9LZL6)
- Geotalea uraniireducens (strain Rf4) (Geobacter uraniireducens): hemL (A5G9C0)
- Glaesserella parasuis serovar 5 (strain SH0165) (Haemophilus parasuis): hemL (B8F7H5)
- Gloeobacter violaceus (strain ATCC 29082 / PCC 7421): hemL (Q7NPI4)
- Gloeothece citriformis (strain PCC 7424) (Cyanothece sp. (strain PCC 7424)): hemL (B7KA18)
- Glycine max (Soybean) (Glycine hispida): GSA1 (P45621)
- Hahella chejuensis (strain KCTC 2396): hemL (Q2S8X9)
- Halalkalibacterium halodurans (strain ATCC BAA-125 / DSM 18197 / FERM 7344 / JCM 9153 / C-125) (Bacillus halodurans): hemL1 (Q9KEB0), hemL2 (Q9K8G3)
- Haloarcula marismortui (strain ATCC 43049 / DSM 3752 / JCM 8966 / VKM B-1809) (Halobacterium marismortui): hemL (Q5UZ90)
- Halobacterium salinarum (strain ATCC 29341 / DSM 671 / R1): hemL (B0R7L9)
- Halobacterium salinarum (strain ATCC 700922 / JCM 11081 / NRC-1) (Halobacterium halobium): hemL (Q9HMY8)
- Haloquadratum walsbyi (strain DSM 16790 / HBSQ001): hemL (Q18ES5)
- Halorhodospira halophila (strain DSM 244 / SL1) (Ectothiorhodospira halophila (strain DSM 244 / SL1)): hemL (A1WYL3)
- Halorubrum lacusprofundi (strain ATCC 49239 / DSM 5036 / JCM 8891 / ACAM 34): hemL (B9LTZ9)
- Hamiltonella defensa subsp. Acyrthosiphon pisum (strain 5AT): hemL (C4K6Y5)
- Helicobacter acinonychis (strain Sheeba): hemL (Q17X40)
- Helicobacter hepaticus (strain ATCC 51449 / 3B1): hemL (Q7VHK3)
- Helicobacter pylori (strain ATCC 700392 / 26695) (Campylobacter pylori): hemL (P56115)
- Helicobacter pylori (strain DSM 105292 / G27): hemL (B5ZA72)
- Helicobacter pylori (strain HPAG1): hemL (Q1CUJ7)
- Helicobacter pylori (strain J99 / ATCC 700824) (Campylobacter pylori J99): hemL (Q9ZMD0)
- Helicobacter pylori (strain P12): hemL (B6JKN5)
- Helicobacter pylori (strain Shi470): hemL (B2USD7)
- Heliobacterium modesticaldum (strain ATCC 51547 / Ice1): hemL (B0TFV0)
- Herminiimonas arsenicoxydans: hemL (A4G8N0)
- Herpetosiphon aurantiacus (strain ATCC 23779 / DSM 785 / 114-95): hemL (A9B550)
- Histophilus somni (strain 129Pt) (Haemophilus somnus): hemL (Q0I3R7)
- Histophilus somni (strain 2336) (Haemophilus somnus): hemL (B0UST3)
- Hordeum vulgare (Barley): GSA (P18492)
- Hydrogenobaculum sp. (strain Y04AAS1): hemL (B4U8M6)
- Hydrogenovibrio crunogenus (strain DSM 25203 / XCL-2) (Thiomicrospira crunogena): hemL (Q31FB1)
- Hyperthermus butylicus (strain DSM 5456 / JCM 9403 / PLM1-5): hemL (A2BL27)
- Idiomarina loihiensis (strain ATCC BAA-735 / DSM 15497 / L2-TR): hemL (Q5QVP9)
- Ignicoccus hospitalis (strain KIN4/I / DSM 18386 / JCM 14125): hemL (A8AAB3)
- Janthinobacterium sp. (strain Marseille) (Minibacterium massiliensis): hemL (A6T2A2)
- Kineococcus radiotolerans (strain ATCC BAA-149 / DSM 14245 / SRS30216): hemL (A6W5M6)
- Klebsiella pneumoniae subsp. pneumoniae (strain ATCC 700721 / MGH 78578): hemL (A6T4V8)
- Klebsiella variicola (strain 342) (Klebsiella pneumoniae): hemL (B5Y1L5)
- Kocuria rhizophila (strain ATCC 9341 / DSM 348 / NBRC 103217 / DC2201): hemL (B2GL27)
- Koribacter versatilis (strain Ellin345): hemL (Q1IHV2)
- Lachnoclostridium phytofermentans (strain ATCC 700394 / DSM 18823 / ISDg) (Clostridium phytofermentans): hemL1 (A9KP86), hemL2 (A9KSC7)
- Laribacter hongkongensis (strain HLHK9): hemL (C1D9B6)
- Lawsonia intracellularis (strain PHE/MN1-00): hemL (Q1MPW7)
- Legionella pneumophila (strain Corby): hemL (A5IC29)
- Legionella pneumophila (strain Lens): hemL (Q5WWG1)
- Legionella pneumophila (strain Paris): hemL (Q5X529)
- Legionella pneumophila subsp. pneumophila (strain Philadelphia 1 / ATCC 33152 / DSM 7513): hemL (Q5ZVA6)
- Leifsonia xyli subsp. xyli (strain CTCB07): hemL (Q6AHE8)
- Leptospira biflexa serovar Patoc (strain Patoc 1 / ATCC 23582 / Paris): hemL (B0SNK3)
- Leptospira biflexa serovar Patoc (strain Patoc 1 / Ames): hemL (B0SF64)
- Leptospira borgpetersenii serovar Hardjo-bovis (strain JB197): hemL (Q04NV4)
- Leptospira borgpetersenii serovar Hardjo-bovis (strain L550): hemL (Q04X52)
- Leptospira interrogans serogroup Icterohaemorrhagiae serovar Lai (strain 56601): hemL (Q8EY44)
- Leptospira interrogans serogroup Icterohaemorrhagiae serovar copenhageni (strain Fiocruz L1-130): hemL (Q75G04)
- Leptothrix cholodnii (strain ATCC 51168 / LMG 8142 / SP-6) (Leptothrix discophora (strain SP-6)): hemL (B1Y8G2)
- Limosilactobacillus reuteri (strain DSM 20016) (Lactobacillus reuteri): hemL (A5VM65)
- Limosilactobacillus reuteri subsp. reuteri (strain JCM 1112) (Lactobacillus reuteri): hemL (B2G9H2)
- Listeria innocua serovar 6a (strain ATCC BAA-680 / CLIP 11262): hemL1 (Q92BG1), hemL2 (Q92AX5)
- Listeria monocytogenes serotype 4a (strain HCC23): hemL1 (B8DFN7), hemL2 (B8DHJ5)
- Listeria monocytogenes serotype 4b (strain CLIP80459): hemL1 (C1KVK0), hemL2 (C1KVY4)
- Listeria monocytogenes serotype 4b (strain F2365): hemL1 (Q71ZB5), hemL2 (Q71YY2)
- Listeria monocytogenes serovar 1/2a (strain ATCC BAA-679 / EGD-e): hemL1 (Q8Y6X8), hemL2 (Q8Y6J9)
- Listeria welshimeri serovar 6b (strain ATCC 35897 / DSM 20650 / CCUG 15529 / CIP 8149 / NCTC 11857 / SLCC 5334 / V8): hemL1 (A0AJ02), hemL2 (A0AJD9)
- Lysinibacillus sphaericus (strain C3-41): hemL1 (B1HUT1), hemL2 (B1HVD3)
- Macrococcoides caseolyticum (strain JCSC5402) (Macrococcus caseolyticus): hemL1 (B9E740), hemL2 (B9E7Y3)
- Magnetococcus marinus (strain ATCC BAA-1437 / JCM 17883 / MC-1): hemL (A0L3S9)

This is EC 5.4.3.8, glutamate-1-semialdehyde 2,1-aminomutase.
Other names: glutamate-1-semialdehyde aminotransferase
Class: Isomerases (EC 5.-.-.-) > Intramolecular transferases (EC 5.4.-.-) > Transferring amino groups (EC 5.4.3.-) (part 1 of 2)
